rad-4 (WB:WBGene00004291)
GO-CAM causal activity model. Organism: Caenorhabditis elegans.

Annotated activities:
- WBGene00004291 acts causally upstream of or within response to UV [mutant phenotype: PMID 7152245]
- WBGene00004291 acts causally upstream of or within DNA damage response [mutant phenotype: PMID 7152245]
- WBGene00004291 acts causally upstream of or within meiotic chromosome segregation [genetic interaction: PMID 7152245]
- WBGene00004291 acts causally upstream of or within embryo development ending in birth or egg hatching [mutant phenotype: PMID 7152245]